Glyoxylate cycle in Rhizobium leguminosarum bv. trifolii (strain WSM2304)

Class: Carbohydrate metabolism

Sub-pathway: (S)-malate from isocitrate
Step 2 of 2: Malate synthase G, gene glcB (Rleg2_3986), UniProt B5ZVA2, EC 2.3.3.9
  glyoxylate + acetyl-CoA + H2O = (S)-malate + CoA + H(+) [RHEA:18181]
  Cofactors: Mg(2+)
  Location: Cytoplasm
  Function: Involved in the glycolate utilization. Catalyzes the condensation and subsequent hydrolysis of acetyl-coenzyme A (acetyl-CoA) and glyoxylate to form malate and CoA.
  Evidence for the pathway: by sequence model
